Organism: Pseudomonas aeruginosa PAO1
General function: Involved in iron-sulfur cluster binding
Specific function: 2 L-glutamate + NADP(+) = L-glutamine + 2- oxoglutarate + NADPH

Pathways
Alanine, aspartate and glutamate metabolism (pae00250); Metabolic pathways (pae01100); Microbial metabolism in diverse environments (pae01120); Nitrogen metabolism (pae00910)

Metabolites
alpha-Ketoglutarate; Ammonia; Hydrogen ion; L-Glutamate; L-Glutamine; NAD; NADH; NADP; NADPH; Oxoglutaric acid; Water

Gene Ontology
Function: adenyl nucleotide binding; binding; catalytic activity; FAD or FADH2 binding; iron-sulfur cluster binding; metal cluster binding; nucleoside binding; oxidoreductase activity; oxidoreductase activity, acting on the CH-NH2 group of donors; oxidoreductase activity, acting on the CH-NH2 group of donors, NAD or NADP as acceptor; purine nucleoside binding
Process: cellular amino acid and derivative metabolic process; cellular amino acid metabolic process; cellular metabolic process; glutamate biosynthetic process; glutamate metabolic process; glutamine family amino acid metabolic process; metabolic process; oxidation reduction

Protein: Glutamate synthase [NADPH] small chain (gltD, PA5035); also called Glutamate synthase subunit beta, GLTS beta chain, NADPH-GOGAT